# Estradiol 17-beta-dehydrogenase 11 (gene HSD17B11, UniProt Q8NBQ5, HMDBP00547, locus 4q22.1); also called 17-beta-HSD 11, 17-beta-HSD XI, 17-beta-hydroxysteroid dehydrogenase 11, 17-beta-hydroxysteroid dehydrogenase XI, 17bHSD11, 17betaHSD11, 17betaHSDXI, CTCL-associated antigen HD-CL-03, Cutaneous T-cell lymphoma-associated antigen HD-CL-03, Dehydrogenase/reductase SDR family member 8, Retinal short-chain dehydrogenase/reductase 2, retSDR2

Organism: Homo sapiens
EC: 1.1.1.62
Location: Secreted (Potential)
General function: Involved in oxidoreductase activity
Specific function: Can convert androstan-3-alpha,17-beta-diol (3-alpha-diol) to androsterone in vitro, suggesting that it may participate in androgen metabolism during steroidogenesis. May act by metabolizing compounds that stimulate steroid synthesis and/or by generating metabolites that inhibit it. Has no activity toward DHEA (dehydroepiandrosterone), or A-dione (4-androste-3,17-dione), and only a slight activity toward testosterone to A-dione. Tumor-associated antigen in cutaneous T-cell lymphoma.
Domains: adh_short (PF00106)

## Reactions
Estradiol + NAD(P)(+) = Estrone + NAD(P)H (experimental data)

## Associated metabolites
NAD; Testosterone; Estradiol; Estrone

## Gene Ontology
Biological process: steroid biosynthetic process; androgen catabolic process
Cellular component: extracellular region; lipid particle
Function: catalytic activity; oxidoreductase activity; binding
Molecular function: steroid dehydrogenase activity; estradiol 17-beta-dehydrogenase activity; nucleotide binding
Process: oxidation reduction; metabolic process

## References
PMID 15815621, PMID 15489334, PMID 12975309, PMID 14996095, PMID 16303743, PMID 10800688, PMID 9888557, PMID 11165019, PMID 12697717